Purine metabolism in Acinetobacter baumannii (strain AYE)

Class: Purine metabolism

Member: Nucleoside diphosphate kinase, gene ndk (ABAYE3267), UniProt B0V4U1, EC 2.7.4.6
  dZDP + ATP = dZTP + ADP [RHEA:67644]
  a 2'-deoxyribonucleoside 5'-diphosphate + ATP = a 2'-deoxyribonucleoside 5'-triphosphate + ADP [RHEA:44640]
  a ribonucleoside 5'-diphosphate + ATP = a ribonucleoside 5'-triphosphate + ADP [RHEA:18113]
  Cofactors: Mg(2+)
  Location: Cytoplasm
  Evidence for the pathway: by similarity
